Drug: Brocresine (USAN/INN)
KEGG drug D03158

Properties
- Formula: C7H8BrNO2
- Exact mass: 216.9738
- Mol weight: 218.05

Efficacy
- Antiparkinsonian (potentiator), Histidine decarboxylase inhibitor

Targets
- HDC

Pathways of the targets
- Histidine metabolism (hsa00340)

Classification
- Target-based classification of drugs > Enzymes > Lyases (EC4) > Carboxy-lyases > HDC

Cross-references
- CAS: 555-65-7
- PubChem: 17397312
- LigandBox: D03158
- NIKKAJI: J6.473D
